Reaction: citrate (MNXM1107752) + D-ornithine (MNXM1148) + ATP (MNXM3) = N(5)-[(S)-citryl]-D-ornithine (MNXM1108591) + diphosphate (MNXM11) + H(+) (MNXM1) + AMP (MNXM728294)
Mass and charge balanced.
Compounds:
- citrate (MNXM1107752; chebi:16947), C6H5O7, charge -3, SMILES O=C([O-])CC(O)(CC(=O)[O-])C(=O)[O-]
- D-ornithine (MNXM1148; chebi:57668), C5H13N2O2, charge 1, SMILES [NH3+]CCC[C@@H]([NH3+])C(=O)[O-]
- ATP (MNXM3; chebi:30616), C10H12N5O13P3, charge -4, SMILES NC1=NC=NC2=C1N=CN2[C@@H]1O[C@H](COP(=O)([O-])OP(=O)([O-])OP(=O)([O-])[O-])[C@@H](O)[C@H]1O
- N(5)-[(S)-citryl]-D-ornithine (MNXM1108591; chebi:142972), C11H16N2O8, charge -2, SMILES [NH3+][C@H](CCCNC(=O)C[C@](O)(CC(=O)[O-])C(=O)[O-])C(=O)[O-]
- diphosphate (MNXM11; chebi:33019), HO7P2, charge -3, SMILES [H]OP(=O)([O-])OP(=O)([O-])[O-]
- H(+) (MNXM1; mnx:PROTON), H, charge 1, SMILES [H+]
- AMP (MNXM728294; chebi:456215), C10H12N5O7P, charge -2, SMILES NC1=NC=NC2=C1N=CN2[C@@H]1O[C@H](COP(=O)([O-])[O-])[C@@H](O)[C@H]1O

The same reaction in each source database:
- KEGG: D-Ornithine + Citrate + ATP <=> N5-Citryl-D-ornithine + AMP + Diphosphate
- MetaCyc: D-ornithine + citrate + ATP => N5-[(S)-citryl]-D-ornithine + AMP + diphosphate + H+
- Rhea: D-ornithine + citrate + ATP = N(5)-[(S)-citryl]-D-ornithine + AMP + diphosphate + H(+)
- ModelSEED: ATP + Citrate + D-Ornithine = PPi + AMP + 2 H+ + 3-[(2-aminopentan-5-oylcarbamoyl)methyl]-3-hydroxybutanoate

Names: D-ornithine:citrate ligase (AMP-forming); D-ornithine--citrate ligase
EC numbers: 6.3.2.58 (D-ornithine--citrate ligase); 6.3.2.ae
Source identifiers: KEGG R12353, MetaCyc RXN-19522, Rhea 59136, ModelSEED rxn42510
MetaNetX MNXR192528
